Relations of Homo sapiens calcitriol in Recon X, through Pathway Commons
Pathway Commons derived these pairs by rule from the database's reactions. Any PMIDs belong to those reactions, and may not test the pair.

calcitriol is produced from calcidiol [PMID 9333115, 10518789, 11856765, 12855575, 14671156, 15208365].
calcitriol is used to produce calcitetrol [PMID 15574355].